Equation: 6-methoxy-2-all-trans-octaprenyl-1,4-benzoquinone + S-adenosyl-L-methionine = 2-methoxy-5-methyl-6-all-trans-octaprenyl-1,4-benzoquinone + S-adenosyl-L-homocysteine + H(+)
Left side:
- 6-methoxy-2-all-trans-octaprenyl-1,4-benzoquinone [6-methoxy-2-octaprenyl-1,4-benzoquinone]: CHEBI:28423; formula C47H70O3, charge 0; SMILES COC1=CC(=O)C=C(C/C=C(\C)CC/C=C(\C)CC/C=C(\C)CC/C=C(\C)CC/C=C(\C)CC/C=C(\C)CC/C=C(\C)CCC=C(C)C)C1=O
- S-adenosyl-L-methionine [S-adenosyl-L-methionine zwitterion]: CHEBI:59789; formula C15H23N6O5S, charge 1; SMILES C[S+](CC[C@H]([NH3+])C(=O)[O-])C[C@H]1O[C@@H](n2cnc3c(N)ncnc32)[C@H](O)[C@@H]1O
Right side:
- 2-methoxy-5-methyl-6-all-trans-octaprenyl-1,4-benzoquinone [3-methyl-6-methoxy-2-octaprenyl-1,4-benzoquinone]: CHEBI:28636; formula C48H72O3, charge 0; SMILES COC1=CC(=O)C(C)=C(C/C=C(\C)CC/C=C(\C)CC/C=C(\C)CC/C=C(\C)CC/C=C(\C)CC/C=C(\C)CC/C=C(\C)CCC=C(C)C)C1=O
- S-adenosyl-L-homocysteine [S-adenosyl-L-homocysteine zwitterion]: CHEBI:57856; formula C14H20N6O5S, charge 0; SMILES Nc1ncnc2c1ncn2[C@@H]1O[C@H](CSCC[C@H]([NH3+])C(=O)[O-])[C@@H](O)[C@H]1O
- H(+) [hydron]: CHEBI:15378; formula H, charge 1; SMILES [H+]
Reaction SMILES (left to right): COC1=CC(=O)C=C(C/C=C(\C)CC/C=C(\C)CC/C=C(\C)CC/C=C(\C)CC/C=C(\C)CC/C=C(\C)CC/C=C(\C)CCC=C(C)C)C1=O.C[S+](CC[C@H]([NH3+])C(=O)[O-])C[C@H]1O[C@@H](N2C=NC3=C2N=CN=C3N)[C@H](O)[C@@H]1O>>COC1=CC(=O)C(C)=C(C/C=C(\C)CC/C=C(\C)CC/C=C(\C)CC/C=C(\C)CC/C=C(\C)CC/C=C(\C)CC/C=C(\C)CCC=C(C)C)C1=O.NC1=NC=NC2=C1N=CN2[C@@H]1O[C@H](CSCC[C@H]([NH3+])C(=O)[O-])[C@@H](O)[C@H]1O.[H+]
Status: approved, chemically balanced.

Literature: PMID:1444716

Enzyme classification: EC 2.1.1.163, demethylmenaquinone methyltransferase
Rhea entry RHEA:26462.
